Biosynthesis of uncialamycin in Streptomyces uncialis

Organism: Streptomyces uncialis (NCBI taxon 1048205)
Biosynthetic class: PKS
Locus: KT762610.1
Annotation: completeness unknown, quality questionable.

Compounds
uncialamycin: C26H17NO6, 439.1056 Da; SMILES CC(O)[C@@]12O[C@@]11[C@H](O)C#C\C=C/C#C[C@@H]2NC2=C1C=C(O)C1=C2C(=O)C2=CC=CC=C2C1=O; bioactivity: antibacterial; database ids npatlas:NPA01771, pubchem:16744765

Genes, in cluster order
AMK92551.1 (178 aa, - strand): alpha-L-arabinofuranosidase
AMK92552.1 (915 aa, - strand): hypothetical protein
AMK92553.1 (354 aa, + strand): 5-methyltetrahydropteroyltriglutamate-- homocysteine methyltransferase
ucmF (AMK92554.1; 217 aa, - strand): hypothetical protein
ucmD (AMK92555.1; 439 aa, - strand): PBS lyase HEAT-like repeat protein
ucmC (AMK92556.1; 422 aa, - strand): ketone reductase. domain order PKS_KR
ucmR3 (AMK92557.1; 436 aa, - strand): hypothetical protein
ucmT2 (AMK92558.1; 544 aa, - strand): MFS transporter. predicted role: transport
ucmE10 (AMK92559.1; 144 aa, - strand): type II thioesterase
ucmE (AMK92560.1; 1950 aa, - strand): enediyne polyketide synthase. predicted role: biosynthetic; domain order PKS_KS(Enediyne-KS) - PKS_AT - PKS_KR - PKS_DH
ucmE5 (AMK92561.1; 333 aa, - strand): hypothetical protein
ucmE4 (AMK92562.1; 649 aa, - strand): hypothetical protein
ucmE3 (AMK92563.1; 327 aa, - strand): hypothetical protein
ucmS3 (AMK92564.1; 124 aa, + strand): glyoxalase/bleomycin resistance protein/dioxygenase
ucmR4 (AMK92565.1; 178 aa, + strand): Arac family transcriptional regulator. predicted role: regulatory
ucmS2 (AMK92566.1; 135 aa, + strand): glyoxalase/bleomycin resistance protein/dioxygenase
ucmT1 (AMK92567.1; 554 aa, + strand): tetracenomycin c resistance and export protein. predicted role: transport
ucmS1 (AMK92568.1; 126 aa, + strand): glyoxalase/bleomycin resistance protein/dioxygenase
ucmR2 (AMK92569.1; 442 aa, - strand): hypothetical protein. predicted role: biosynthetic, additional; domains APH
ucmP (AMK92570.1; 380 aa, - strand): FAD-dependent oxidoreductase. predicted role: other
ucmO (AMK92571.1; 173 aa, - strand): putative hydroxylase. predicted role: biosynthetic, additional; domains PF07366
ucmN (AMK92572.1; 158 aa, - strand): putative hydroxylase. predicted role: biosynthetic, additional; domains PF07366
ucmM (AMK92573.1; 340 aa, + strand): rieske (2Fe-2S) iron-sulfur domain protein
ucmK2 (AMK92574.1; 479 aa, - strand): hydrolase. predicted role: biosynthetic, additional; domains PF00561
ucmK1 (AMK92575.1; 502 aa, - strand): hydrolase. predicted role: biosynthetic, additional; domains PF00561
ucmJ (AMK92576.1; 356 aa, - strand): SAM-dependent methyltransferase. predicted role: biosynthetic, additional
ucmR1 (AMK92577.1; 235 aa, + strand): hypothetical protein. predicted role: regulatory
ucmI (AMK92578.1; 263 aa, + strand): oxidoreductase. predicted role: biosynthetic, additional; domain order PKS_KR
ucmG (AMK92579.1; 736 aa, - strand): hypothetical protein. predicted role: biosynthetic, additional; domain order Polyketide_cyc2
ucmB (AMK92580.1; 296 aa, + strand): enediyne self-sacrifice resistance protein
ucmR7 (AMK92581.1; 281 aa, + strand): Arac family transcriptional regulator. predicted role: regulatory
AMK92582.1 (172 aa, + strand): pyridoxamine 5'-phosphate oxidase

References: PMID 25019332, PMID 27999165